Curated chemical-gene interactions, Comparative Toxicogenomics Database
Organism: Cyprinus carpio

The compound results in decreased activity of protein:
- CAT, GSR (PMID 33418080)

Interactions in context:
- 6-O-palmitoylascorbic acid inhibits the reaction [the compound results in decreased activity of CAT protein] (PMID 33418080)
- 6-O-palmitoylascorbic acid inhibits the reaction [the compound results in decreased activity of GSR protein] (PMID 33418080)

Effects on cell and tissue processes:
- 6-O-palmitoylascorbic acid inhibits the reaction [the compound affects erythrocyte homeostasis], in Erythrocytes (PMID 33418080)
- the compound affects erythrocyte homeostasis, in Erythrocytes (PMID 33418080)
- 6-O-palmitoylascorbic acid inhibits the reaction [the compound results in decreased glutathione peroxidase activity], in Liver (PMID 33418080)
- the compound results in decreased glutathione peroxidase activity, in Liver (PMID 33418080)
- 6-O-palmitoylascorbic acid inhibits the reaction [the compound results in decreased glutathione transferase activity], in Liver (PMID 33418080)
- the compound results in decreased glutathione transferase activity, in Liver (PMID 33418080)
- 6-O-palmitoylascorbic acid inhibits the reaction [[the compound affects hemoglobin metabolic process] which affects hemoglobin complex], in Blood (PMID 33418080)
- [the compound affects hemoglobin metabolic process] which affects hemoglobin complex, in Blood (PMID 33418080)
- the compound affects hemoglobin metabolic process, in Blood (PMID 33418080)
- 6-O-palmitoylascorbic acid inhibits the reaction [the compound affects leukocyte homeostasis], in Leukocytes (PMID 33418080)
- the compound affects leukocyte homeostasis, in Leukocytes (PMID 33418080)
- 6-O-palmitoylascorbic acid inhibits the reaction [the compound results in decreased superoxide dismutase activity], in Liver (PMID 33418080)
- the compound results in decreased superoxide dismutase activity, in Liver (PMID 33418080)

Compound: sodium arsenate (MeSH C009277)
